Relations of Homo sapiens 12-dehydro-leukotriene B4(1-) in Recon X, through Pathway Commons
The pairs below are inferred automatically from reactions and complexes. Any citations are for those, not for the pair itself.

12-dehydro-leukotriene B4(1-) is produced from 10,11-dihydro-12-oxo-LTB4 [PMID 8244977, 9862787]; 11,12-dihydro-12-oxoleukotriene C4 [PMID 8244977]; leukotriene B4(1-) [PMID 9799565, 9862787, 11368003].
12-dehydro-leukotriene B4(1-) is used to produce 10,11-dihydro-12-oxo-LTB4 [PMID 8244977, 9862787]; 11,12-dihydro-12-oxoleukotriene C4 [PMID 8244977]; leukotriene B4(1-) [PMID 9799565, 9862787, 11368003].
12-dehydro-leukotriene B4(1-) reacts with glutathionate(1-) [PMID 8244977].